Candidate Mus musculus genes, from OCR of the figure and alias matching: Vegfa, Xiap, Vtn

Caption: A model of pericyte-induced EC survival signaling. Endothelial cells and pericytes communicate through the reciprocal exchange of growth factors. PDGF-BB produced by ECs acts to recruit pericytes along growing vascular sprouts. In turn, pericytes confer survival advantage to ECs through PDGF-dependent secretion of vitronectin, (1) which through an integrin αv (2) and NF-κB (3) mediated signaling pathway results in up-regulation of intracrine VEGF-A signaling (4) and Bcl-w expression. (5) Previously described survival factors induced by the paracrine action of pericyte- or tumor cell-derived VEGF-A, such as survivin, Bcl-2, and XIAP, are presumably sensitive to the action of both intra- and extra-cellularly acting VEGFR inhibitors (AG-028262 and sFlt1, respectively), whereas the pericyte-induced autocrine signaling by VEGF-A is only sensitive to intra-cellularly acting inhibitors.
Paper: Pericytes promote endothelial cell survival through induction of autocrine VEGF-A signaling and Bcl-w expression. Marcela Franco, et al. Blood. 2011 Sep 8;118(10):2906-2917. PMC3172806, F7
Pathway figure: A model of pericyte-induced EC survival signaling
